Simplified phenylpropanoid pathway of baccatin III synthesis
Current Perspectives on Taxanes: Focus on Their Bioactivity, Delivery and Combination Therapy. Jan Škubník, et al. Plants (Basel). 2021 Mar;10(3):569. PMC8002726, F6
